# BRE1-RAD6 ubiquitin ligase complex
Organism: Saccharomyces cerevisiae S288C
Complex Portal accession: CPX-2910
Also called: BRE1-RAD6 complex; BRE1-UBC2 complex; BRE1-RAD6/UBC2 complex; BRE1-UBC2 ubiquitin ligase complex; BRE1-RAD6/UBC2 ubiquitin ligase complex

Ubiquitin ligase complex. Mono-ubiquitinates the histone H2B residue lysine-123. This provides a specific tag for epigenetic transcriptional activation in addition to modulating the formation of double-strand breaks during meiosis and being a prerequisite for DNA-damage checkpoint activation. Ubiquitination of lys-123 is a prerequisite for the subsequent di- and trimethylation of histone H3 on K4 and K79 which is important for telomeric gene silencing. A BRE1-associated protein, LGE1, is also required for H2B monoubiquitination and may be part of a larger complex.

Gene Ontology: DNA damage checkpoint (GO:0000077); telomere maintenance via recombination (GO:0000722); double-strand break repair via homologous recombination (GO:0000724); meiotic DNA double-strand break formation (GO:0042138); positive regulation of transcription by RNA polymerase II (GO:0045944); regulation of gene expression, epigenetic (GO:0040029); Bre1-Rad6 ubiquitin ligase complex (GO:1990302); ubiquitin-protein transferase activity (GO:0004842)

Components:
1. RAD6 (Ubiquitin-conjugating enzyme E2 2, UniProt P06104)
2. BRE1 (E3 ubiquitin-protein ligase BRE1, UniProt Q07457)

EC: 2.3.2.27, 2.3.2.23
Evidence: physical interaction evidence used in manual assertion (ECO:0000353); intact:EBI-9101968
References: PMID 23028185, PMID 19531475